PdhR regulon
Psychromonas ingrahamii 37, RegPrecise 3

Biological process: Pyruvate metabolism
Effector: Pyruvate
Regulator family: GntR/Others
Regulator locus tag: Ping_2928
Regulog: PdhR - Psychromonadaceae/Aeromonadales
Regulator type: Transcription factor
Regulation mode: repressor
Size: 4 genes in 1 operons
Method: comparative genomics reconstruction; positions are relative to the first gene's start codon

Regulated operons:
- pdhR-aceE-aceF-lpdA. Sites: ATTGGTCTTACCTTT at -186 (score 4.8); AATGGTAATACCAAT at -52 (score 5.9). Genes: pdhR (Ping_2928): Transcriptional repressor for pyruvate dehydrogenase complex; aceE (Ping_2927): Pyruvate dehydrogenase E1 component (EC 1.2.4.1); aceF (Ping_2926): Dihydrolipoamide acetyltransferase component of pyruvate dehydrogenase complex (EC 2.3.1.12); lpdA (Ping_2925): Dihydrolipoamide dehydrogenase (EC 1.8.1.4) / Dihydrolipoamide dehydrogenase of pyruvate dehydrogenase complex (EC 1.8.1.4).
